Leucine-rich repeat serine/threonine-protein kinase 1 (gene LRRK1, UniProt Q38SD2, HMDBP08476, locus 15q26.3)

Organism: Homo sapiens
EC: 2.7.11.1
Location: Cytoplasm
General function: Involved in protein binding
Specific function: ATP + a protein = ADP + a phosphoprotein
Domains: Pkinase (PF00069), Miro (PF08477), LRR_1 (PF00560)

Associated metabolites:
Guanosine triphosphate; Magnesium; Manganese; Adenosine triphosphate; ADP

Gene Ontology:
Component: intracellular; cell part
Function: gtp binding; purine nucleotide binding; guanyl nucleotide binding; guanyl ribonucleotide binding; nucleotide binding; protein kinase activity; binding; catalytic activity; transferase activity, transferring phosphorus-containing groups; kinase activity; nucleoside binding; protein binding; atp binding; adenyl ribonucleotide binding; adenyl nucleotide binding; purine nucleoside binding; transferase activity
Process: metabolic process; signal transduction; small gtpase mediated signal transduction; intracellular signal transduction; protein amino acid phosphorylation; phosphorylation; biological regulation; regulation of biological process; phosphate metabolic process; phosphorus metabolic process; cellular metabolic process; regulation of cellular process

References:
PMID 14702039, PMID 15489334, PMID 11347906, PMID 16572171, PMID 17344846, PMID 16243488